PIK3CAMutations in Breast Cancer Subtypes Other Than HR-Positive/HER2-Negative
PIK3CAMutations in Breast Cancer Subtypes Other Than HR-Positive/HER2-Negative. Liliana Ascione, et al. J Pers Med. 2022 Nov;12(11):1793. PMC9694420, F1

PI3K pathway, structure of the p110α kinase and most frequent mutations. Class I PI3Ks heterodimers consist of a catalytic subunit (four different isoforms, p110 α/β/δ/γ) and a regulatory one (p85 and p84 isoforms). The activation of TKRs or GPCR can trigger the PI3K-AKT-mTOR pathway. PI3K phosphorylates PIP2 to PIP3, activating the downstream effectors (including AKT) responsible for cell survival and growth. PTEN antagonizes the cascade by converting PIP3 to PIP2. In the bottom square, the five domains of p110α catalytic subunit* are detailed with their relative mutation occurrence rate (see text for details). PIP2, phosphatidyl inositol 4,5 bis-phosphate; PIP3, phosphatidyl inositol 3,4,5 bis-phosphate; GPCR, G protein-coupled receptors; TKR, tyrosine kinase receptors; Ras, rat sarcoma virus; Rac, ras-related C3 botulinum toxin substrate 1; GTP, guanosine-5′-triphosphate; AKT or protein kinase B (PKB); PTEN, phosphatase and tensin homolog; SHIP, Src homology 2 (SH2) domain containing inositol polyphosphate 5-phosphatase 1; PDK1, pyruvate dehydrogenase kinase 1; BTK, Bruton tyrosine kinase; PLC, phospholipase C. Figure created with BioRender.com. “*” is referred to the catalytic subtunit.

Possible Homo sapiens genes, matched automatically to the figure's text: C2, PTEN, PDK1, BTK, PI3
